Possible Homo sapiens genes, matched automatically to the figure's text: PGLYRP1, CD36

Caption: The insect immune system. Insect innate immunity is based on the recognition of non-self by cellular and soluble host receptors; the recognition of foreign molecules (PAMPs) by host receptors (PRRs) initiates a synergistic network of cellular and humoral effector responses aimed at neutralizing the non-self. As in vertebrates, the innate immune response in insects can be triggered systemically (hemocoel, left) and locally, as in the gut (right). Unlike systemic innate immunity, where the Toll and Imd pathways are essential, the immune response in the gut mucous membrane epithelium depends on the Imd pathway and on the DUOX pathway. SBPs: sugar-binding proteins; PGRPs: peptidoglycan receptor proteins; LBPs: lipopolysaccharide-binding proteins; GBPs: glucan-binding proteins; proPO: prophenoloxidase-phenoloxidase; AMPs: antimicrobial peptides; ROS: reactive oxygen species; DUOX: dual oxidase.
Paper: When Appearance Misleads: The Role of the Entomopathogen Surface in the Relationship with Its Host. Maurizio Francesco Brivio, et al. Insects. 2020 Jun;11(6):387. PMC7348879, Figure 1
Pathway figure: Insect immune system
